Reaction: GDP (MNXM1103285) + a [protein]-3-O-alpha-L-fucosy-(L-serine/L-threonine) (MNXM1562882) + H(+) (MNXM1) = GDP-beta-L-fucose (MNXM1364176) + a [protein]-(L-serine/L-threonine) (MNXM147004)
Mass and charge balanced.
Compounds:
- GDP (MNXM1103285; chebi:58189), C10H12N5O11P2, charge -3, SMILES NC1=NC2=C(N=CN2[C@@H]2O[C@H](COP(=O)([O-])OP(=O)([O-])[O-])[C@@H](O)[C@H]2O)C(=O)N1
- a [protein]-3-O-alpha-L-fucosy-(L-serine/L-threonine) (MNXM1562882; metacycM:Fucosyl-proteins), C9H14NO6*3, charge 0, SMILES [*]N[C@H](C([*])=O)C([*])O[C@@H]1O[C@@H](C)[C@@H](O)[C@@H](O)[C@@H]1O
- H(+) (MNXM1; mnx:PROTON), H, charge 1, SMILES [H+]
- GDP-beta-L-fucose (MNXM1364176; chebi:57273), C16H23N5O15P2, charge -2, SMILES C[C@@H]1O[C@H](OP(=O)([O-])OP(=O)([O-])OC[C@H]2O[C@@H](N3C=NC4=C3N=C(N)NC4=O)[C@H](O)[C@@H]2O)[C@@H](O)[C@H](O)[C@@H]1O
- a [protein]-(L-serine/L-threonine) (MNXM147004; metacycM:Protein-L-serine-or-L-threonine), C3H4NO2*3, charge 0, SMILES [*]N[C@H](C([*])=O)C([*])O

The same reaction in each source database:
- MetaCyc: GDP-beta-L-fucose + a [protein]-(L-serine/L-threonine) => GDP + a [protein]-3-O-alpha-L-fucosy-(L-serine/L-threonine) + H+

Names: peptide-O-fucosyltransferase
EC numbers: 2.4.1.221 (peptide-O-fucosyltransferase)
Source identifiers: MetaCyc RXN-22953
MetaNetX MNXR199672
